Pathway figure: Interconnected networks of CEA and TGFB signaling in cancer
Paper: Crosstalk of carcinoembryonic antigen and transforming growth factor-β via their receptors: comparing human and canine cancer. Erika Jensen-Jarolim, et al. Cancer Immunol Immunother. 2015;64(5):531-537. PMC4412651, F1
Possible Homo sapiens genes, matched automatically to the figure's text: NR2C2, HNRNPM, NFKB1, SMAD1, SMAD9, CEACAM5, SMAD4, SMAD6, TGFB3, NFKB2, SMAD3, TGFB1, SMAD5, SMAD2, RELB, TGFB2, SMAD7, RELA, REL

Caption: Interconnected networks of CEA and TGF-β signaling in cancer. The cancer cell is an autocrine source of CEA as well as of TGF-β which bind to their specific receptors, CEAR or TGF-β-RI:RII, respectively; the latter signaling via the NFκB pathway. Recently, it has been recognized that CEA also signals via TGF-β-R and initiates the same biological effects []. Additionally, Tregs and Bregs, as well as stroma cells, participate in this network by secreting TGF-β. It remains open whether the reverse is the case, and TGF-β may also interfere with the CEAR pathway, which is much less defined
